Candidate Homo sapiens genes, from OCR of the figure and alias matching: GALT, GALE, GAL

Caption: (A) Pathway schematic showing six enzymatic steps and the relevant genetic modifications. Enzymes are labeled with both their common name and corresponding gene: Glk (hexokinase), Pgm (phosphoglucomutase), GalT (galactose-1-phosphate uridylyltransferase), Gal1Pase (galactose-1-phosphate phosphatase), LAI (L-arabinose isomerase), and GalE (UDP-glucose 4-epimerase). Red “X” marks indicate deleted genes: pgi (phosphoglucose isomerase) and galK (galactokinase).(B) Approximate standard Gibbs free energy change for each reaction step numbered in (A) between glucose and tagatose using the reverse Leloir pathway. y-axis values represent the net change in free energy due to each reaction starting from glucose as a basis.(C) Table of enzymes catalyzing each step represented in (A) and the corresponding free energy change in kJ/mol for the reaction direction shown in (A). ΔrG′° represents the change in Gibbs free energy due to the indicated reaction under standard conditions. The values for hexokinase and LAI were taken directly from Meurer et al.26 and Hong et al.,27 respectively. Others were calculated using the eQuilibrator tool (http://equilibrator.weizmann.ac.il).28See also Figure S5
Paper: Reversal of the Leloir pathway to promote galactose and tagatose
synthesis from glucose. Aaron M. Love, et al. Cell Rep Phys Sci. 2025 Dec 17;6(12). PMC12875667, F1
Pathway figure: Proposed biosynthetic route from glucose to tagatose by reversing the Leloir pathway
